Retinoid refractoriness due to phosphorylation of retinoid X receptor alpha (RXR A), and its restoration by acyclic retinoid (ACR) in liver carcinogenesis
Acyclic retinoid in chemoprevention of hepatocellular carcinoma: Targeting phosphorylated retinoid X receptor-α for prevention of liver carcinogenesis. Masahito Shimizu, et al. J Carcinog. 2012;11:11. PMC3515920, F1

Retinoid refractoriness due to phosphorylation of retinoid X receptor alpha (RXR α), and its restoration by acyclic retinoid (ACR) in liver carcinogenesis. (a) In normal hepatocytes, when ACR binds to and activates RXR α, it forms homo- and/or heterodimers with other nuclear receptors, including retinoic acid receptors (RARs). This results in expression of the target genes, such as RAR β, p21CIP1, and cyclin D1, which regulate normal cell proliferation and differentiation, as well as controlling the induction of apoptosis and cell cycle progression. Thereafter, RXRα is rapidly ubiquitinated (Ub) and degraded via the proteasome pathway. (b) In hepatocellular carcinoma (HCC) cells, the Ras–mitogen-activated protein kinase (MAPK) pathway is highly activated and phosphorylates RXRα at serine residues, impairing dimer formation and the subsequent transactivation functions of the receptor (refractoriness to retinoids). Furthermore, nonfunctional phosphorylated RXRα is sequestered from ubiquitin/proteasome-mediated degradation and accumulates in liver cells. This interferes with the physiologic function of the remaining unphosphorylated (ie, functional) RXRα in a dominant-negative manner, causing a deviation from normal cell proliferation and differentiation, thereby playing a critical role in liver carcinogenesis. (c) ACR is not only a ligand for RXRα, but also a suppressor of the Ras–MAPK signaling pathway; it inhibits RXRα phosphorylation, thereby restoring the function of the receptor and activating the transcriptional activity of the responsive element. ACR also inhibits, directly or indirectly, the ligand (growth factor)-dependent RTK activities, which contribute to the inhibition of ERK and RXRα phosphorylation and suppression of growth in HCC cells

Automatic matches of the figure's words to Homo sapiens gene names (unchecked): ACR, RXRA, CCND1
